cis-zeatin biosynthesis

Source: MetaCyc pathway diagram

Identifier: PWY-2781

Processes:
1. an adenosine37 in tRNA + DMAPP => diphosphate + N6-dimethylallyladenosine37 in tRNA
   catalysed by: IPT2 [cytoplasm]; MiaA (needs or is activated by Mg2+) (inhibited by ATP, diphosphate, ADP)
2. N6-dimethylallyladenosine37 in tRNA + A(H2) + O2 => H2O + cis-hydroxy-prenyl-tRNA + A
3. cis-hydroxy-prenyl-tRNA => cis-zeatin riboside monophosphate
4. H2O + cis-zeatin riboside monophosphate => cis-zeatin riboside + phosphate
5. H2O + cis-zeatin riboside => D-ribofuranose + cis-zeatin
